MNXR133397: steroid 17alpha-monooxygenase

Reaction: NADP(+) (MNXM5) + androst-4-ene-3,17-dione (MNXM730402) = 17alpha-hydroxyprogesterone (MNXM730450) + NADPH (MNXM738702)
Not balanced or not checked.
Compounds:
- NADP(+) (MNXM5; chebi:58349), C21H25N7O17P3, charge -3, SMILES NC(=O)C1=CC=C[N+]([C@@H]2O[C@H](COP(=O)([O-])OP(=O)([O-])OC[C@H]3O[C@@H](N4C=NC5=C4N=CN=C5N)[C@H](OP(=O)([O-])[O-])[C@@H]3O)[C@@H](O)[C@H]2O)=C1
- androst-4-ene-3,17-dione (MNXM730402; chebi:16422), C19H26O2, charge 0, SMILES C[C@]12CCC(=O)C=C1CC[C@@H]1[C@@H]2CC[C@]2(C)C(=O)CC[C@@H]12
- 17alpha-hydroxyprogesterone (MNXM730450; chebi:17252), C21H30O3, charge 0, SMILES CC(=O)[C@@]1(O)CC[C@H]2[C@@H]3CCC4=CC(=O)CC[C@]4(C)[C@H]3CC[C@@]21C
- NADPH (MNXM738702; chebi:57783), C21H26N7O17P3, charge -4, SMILES NC(=O)C1=CN([C@@H]2O[C@H](COP(=O)([O-])OP(=O)([O-])OC[C@H]3O[C@@H](N4C=NC5=C4N=CN=C5N)[C@H](OP(=O)([O-])[O-])[C@@H]3O)[C@@H](O)[C@H]2O)C=CC1
EC numbers: 1.1.1; 1.14.14.19 (steroid 17alpha-monooxygenase)

The same reaction in each source database:
- SABIO-RK 7635: H+ + NADPH + 17alpha-Hydroxyprogesterone = NADP+ + Androst-4-ene-3,17-dione
